LGALS4 (Homo sapiens): relations recorded in Comparative Toxicogenomics Database

LGALS4 is affected by 2-palmitoylglycerol [PMID 37199045]; Licochalcone B [PMID 33647349]; O-methyleugenol [PMID 32234424]; S-(1,2-dichlorovinyl)-L-cysteine [PMID 35811015]; aflatoxin B1 [PMID 27153756]; amphotericin B [PMID 28534445]; aristolochic acid A [PMID 33212167]; benzo[a]pyrene [PMID 27901495, 32234424]; cadmium atom [PMID 24376830]; cyclosporin A [PMID 20106945]; diazinon [PMID 22964155]; disodium selenite [PMID 18175754]; fulvestrant [PMID 31601247]; phenobarbital [PMID 19159669, 23091169]; silicon dioxide [PMID 25895662]; sodium arsenite [PMID 34032870]; triclosan [PMID 30510588]; valproic acid [PMID 15901671, 29154799].